A compound

Properties
- Formula: C18H17NO3
- Exact mass: 295.1208
- Mol weight: 295.33

The compound described above: Mecambrine
KEGG compound C09588

Cross-references
- CAS: 1093-07-8
- PubChem: 11779
- KNApSAcK: C00001886
- NIKKAJI: J14.189E
